Angiopoietin-1 (gene ANGPT1, UniProt O18920, BMDBP02593)

Organism: Bos taurus
Type: enzyme
General function: Involved in receptor binding
Specific function: Binds and activates TIE2 receptor by inducing its tyrosine phosphorylation. Implicated in endothelial developmental processes later and distinct from that of VEGF. Appears to play a crucial role in mediating reciprocal interactions between the endothelium and surrounding matrix and mesenchyme. Mediates blood vessel maturation/stability. It may play an important role in the heart early development (By similarity).

Associated metabolites:
L-Tyrosine